Possible Homo sapiens genes, matched automatically to the figure's text: NQO1, HDAC2, CAT, G6PD

Caption: A proposed model of the impact of elevated levels of circulating IL-6 on skeletal muscle redox balance. The reported scheme represents molecular circuits involved in the generation and neutralization of reactive species in skeletal muscle. Red lines indicate mechanisms that are potentially enhanced by elevated levels of circulating IL-6. Grey dot lines represent processes which might be impaired in NSE/IL-6 muscle. In the presence of nonphysiologic amounts of serum IL-6, NOX2 expression is enhanced in diaphragm muscle, inducing a sustained generation of superoxide (O2−). The downmodulation of NQO1 in muscle tissue exposed to increased levels of serum IL-6 indicates that the NOX2-derived superoxide might be not efficiently neutralized. On the other hand, O2− is converted by SOD into hydrogen peroxide (H2O2), whilst its further detoxification can be impaired by the reduced expression of CAT. H2O2 can also be neutralized through the oxidation of glutathione. The reduced expression of the rate-limiting enzyme to produce glutathione (GSH), GCL, might reflect an impaired activity of the glutathione system. The excess of O2− can also interact with nitric oxide (NO) inducing protein modifications. Moreover, the altered regulation of the NO signalling pathway might induce a deregulated expression of glucose 6-phosphate dehydrogenase (G6PD), the enzyme responsible for the production of NADPH, further enhancing the activity of the NOX2 complex in a feed-forward circuit. NOX2: NADPH oxidase 2; NQO1: NAD(P)H quinone dehydrogenase 1; SOD: superoxide dismutase; CAT: catalase; GCL: glutamate-cysteine ligase; ONOO−: peroxynitrite; HDAC2: histone deacetylase 2; GSSG: oxidized glutathione.
Paper: Increased Circulating Levels of Interleukin-6 Affect the Redox Balance in Skeletal Muscle. Laura Forcina, et al. Oxid Med Cell Longev. 2019;2019:3018584. PMC6881749, F4
Pathway figure: A proposed model of the impact of elevated levels of circulating IL-6 on skeletal muscle redox balance
